beta-D-Gal-(1->4)-[beta-D-GlcNAc-(1->2)]-beta-D-Glc-(1->3)-alpha-D-GalNAc-PP-Und (cpd47327) in ModelSEED biochemistry

formula C83H136N2O27P2, charge -2, mass 1655.932; SMILES CC(=O)N[C@H]1[C@H](O[C@H]2[C@H](O[C@H]3[C@@H](O)[C@@H](CO)O[C@H](OP(=O)([O-])OP(=O)([O-])OC/C=C(/C)CC/C=C(/C)CC/C=C(/C)CC/C=C(/C)CC/C=C(/C)CC/C=C(/C)CC/C=C(/C)CC/C=C(/C)CC/C=C(\C)CC/C=C(\C)CCC=C(C)C)[C@@H]3NC(C)=O)O[C@H](CO)[C@@H](O[C@@H]3O[C@H](CO)[C@H](O)[C@H](O)[C@H]3O)[C@@H]2O)O[C@H](CO)[C@@H](O)[C@@H]1O; InChIKey VAWVKHBARPOXRR-XZZKPLRESA-L

Synonyms: beta-D-galactopyranosyl-(1->4)-[N-acetyl-beta-D-galactosaminyl-(1->2)]-beta-D-glucopyranosyl-(1->3)-N-acetyl-alpha-D-galactosaminyl-diphospho-ditrans,octacis-undecaprenol

MetaCyc CPD-23917

Formed in:
- UDP-N-acetylglucosamine + beta-D-Gal-(1->4)-beta-D-Glc-(1->3)-alpha-D-GalNAc-PP-Und <=> UDP + H+ + beta-D-Gal-(1->4)-[beta-D-GlcNAc-(1->2)]-beta-D-Glc-(1->3)-alpha-D-GalNAc-PP-Und (rxn59920)
Consumed in:
- UDP-D-galactopyranose + beta-D-Gal-(1->4)-[beta-D-GlcNAc-(1->2)]-beta-D-Glc-(1->3)-alpha-D-GalNAc-PP-Und <=> UDP + H+ + beta-D-Gal-(1->4)-beta-D-Gal-(1->4)-[beta-D-GlcNAc-(1->2)]-beta-D-Glc-(1->3)-alpha-D-GalNAc-PP-Und (rxn59140)